Caption: Network of the Insulin/TOR, autophagy, endocytosis, and Notch pathways. The Insulin/TOR pathway (a) normally inhibits the autophagic machinery (b). Notch signaling is induced by ligand (DSL) binding to the receptor and the cleaved NICD activates target gene expression (c). Alternatively, Notch can be activated ligand independently through receptor endocytosis ((d)2)), or the endocytosed receptor can be degraded to silence the signal ((d)1)). Connections of the pathways are shown between molecules directly or between molecules and the pathway in general (shaded areas). Bar-headed arrows indicate inhibition, arrows indicate activation. For simplicity, the trafficking routes are reduced to the processes and players discussed in the text. Numbers [] refer to publications cited in the text. Dark filled circles indicate drugs, whereas proteins are represented with white circles. RTK: receptor tyrosine kinase, RESV: resveratrol.
Paper: How to Take Autophagy and Endocytosis Up a Notch. Julia M. I. Barth, et al. Biomed Res Int. 2014;2014:960803. PMC4016896, F1
Pathway figure: Network of the Insulin/TOR, autophagy, endocytosis, and Notch pathways
